MNXR174281: transfer ribonucleate intron endoribonuclease

Reaction: a tRNA intron with a 2',3'-cyclic phosphate and a 5'-hydroxyl terminus + Pre-tRNA-5-prime-half-molecules + Pre-tRNA-3-prime-half-molecules = a polycistronic tRNA precursor
Not balanced or not checked.
Compounds:
- a tRNA intron with a 2',3'-cyclic phosphate and a 5'-hydroxyl terminus (MNXM22234; metacycM:tRNA-Introns)
- Pre-tRNA-5-prime-half-molecules (MNXM727722; seedM:cpd27912), C5H6O9P2*2, charge -2, SMILES [*]OP(=O)([O-])OC[C@H]1O[C@@H]([*])[C@@H]2OP(=O)([O-])O[C@@H]21
- Pre-tRNA-3-prime-half-molecules (MNXM729273; seedM:cpd27911), C5H8O7P*2, charge -1, SMILES [*]OP(=O)([O-])O[C@H]1[C@@H](O)[C@H]([*])O[C@@H]1CO
- a polycistronic tRNA precursor (MNXM8462; metacycM:CPD0-2350), C10H14O16P3*4, charge -3, SMILES [*]OP(=O)([O-])OC[C@H]1O[C@@H]([*])[C@H](O)[C@@H]1OP(=O)([O-])OC[C@H]1O[C@@H]([*])[C@H](O)[C@@H]1OP(=O)([O-])O[*]
EC numbers: 3.1.27.9 (Transferred entry: 4.6.1.16); 4.6.1.16 (tRNA-intron lyase)

The same reaction in each source database:
- ModelSEED rxn17847 (transfer ribonucleate intron endoribonuclease; 3.1.27.9-RXN.c; splicing endonuclease; tRNA splicing endonuclease; tRNA-intron endonuclease; tRNATRPintron endonuclease; transfer splicing endonuclease): CPD0-2350 = Pre-tRNA-3-prime-half-molecules + Pre-tRNA-5-prime-half-molecules + tRNA-Introns
- ModelSEED rxn17848 (transfer ribonucleate intron endoribonuclease; 3.1.27.9-RXN.m; splicing endonuclease; tRNA splicing endonuclease; tRNA-intron endonuclease; tRNATRPintron endonuclease; transfer splicing endonuclease): CPD0-2350 = Pre-tRNA-3-prime-half-molecules + Pre-tRNA-5-prime-half-molecules + tRNA-Introns
